mntR regulon
Bacillus subtilis subsp. subtilis str. 168, Abasy Atlas

Regulator gene: BSU24520, transcriptional regulator (hydrogen peroxide sensing, allosterically regulated by Mn2+)

Activated targets (2):
- yeaB (BSU06320), transporter: weak evidence
- ydfM (BSU05470), transporter: weak evidence

Repressed targets (5):
- mntH (BSU04360), divalent metal cation transporter MntH: weak evidence
- mntA (BSU30770), manganese-binding lipoprotein MntA: weak evidence
- mntC (BSU30750), manganese transport system membrane protein MntC: weak evidence
- mntB (BSU30760), manganese transport system ATP-binding protein MntB: weak evidence
- mntD (BSU30740), manganese transport system membrane protein MntD: weak evidence
